Pathway figure: Effect of HRG stimulation versus EGF stimulation in high HER2-expressing cells
Paper: Effects of HER2 overexpression on cell signaling networks governing proliferation and migration. Alejandro Wolf-Yadlin, et al. Mol Syst Biol. 2006;2:54-54. PMC1682017, F5
Automatic matches of the figure's words to Homo sapiens gene names (unchecked): EGF, HRG, SRC, CAT
Automatic matches of the figure's words to Mus musculus gene names (unchecked): Egf, Hrg, Src, Cat, ras

Caption: Effect of HRG stimulation versus EGF stimulation in high HER2-expressing cells. Visualization of the fold change in phosphorylation level between HRG-stimulated and EGF-stimulated 24H cells provides a network view of the mechanistic effects underlying differential response to distinct growth factor stimuli on (A) the canonical EGFR signaling cascades and (B) the cell migration-associated signaling pathway.
